Pathway figure: Contribution of acidic extracellular microenvironment of cancer-colonized bone to bone pain
Paper: Contribution of acidic extracellular microenvironment of cancer-colonized bone to bone pain. Toshiyuki Yoneda, et al. Biochim Biophys Acta. ;1848(10 Pt B):2677-2684. PMC5356024, F2
Text mining of the figure suggests these Homo sapiens genes: KRIT1, TNFRSF11A, TNFSF11

Caption: Bone-derived growth factors (GFs) such as insulin-like growth factors (IGF) and transforming growth factor-β (TGF-β), promote proliferation and inhibit apoptosis and stimulate epithelial-mesenchymal transition (EMT) and production of bone-modifying cytokines such as parathyroid hormone-related protein (PTH-rP), prostaglandin E2 (PGE2) and interleukin-11 (IL-11) in bone-colonizing cancer cells, representing the concept of “Seed and Soil” theory proposed by Paget []. These bone-modifying factors further stimulate osteoclastic bone resorption via activation of receptor activator of nuclear factor-κB (RANKL)/RANK pathway in osteoblasts and osteoclasts, thereby further increasing release of bone-stored growth factors, thus establishing “vicious cycle” between bone-resorbing osteoclasts and bone-colonizing cancer cells [, , ]. Bone-colonizing cancer cells reside in stromal cell niche via cell-cell contact that is mediated by cell adhesion molecules (CAMs) and stay dormant or undergo EMT and acquire further aggressiveness. Role of osteocytes in bone metastasis and CABP needs to be elucidated. CAM: cell adhesion molecule, EMT: Epithelial-mesenchymal transition, RANK: receptor activation of NF-κB, RANKL: receptor activation of NF-κB ligand,
